Automatic matches of the figure's words to Homo sapiens gene names (unchecked): AMBRA1, TSC2, TSC1, UVRAG, RHEB, MTOR, ATG13, ULK1, ATG101

Caption: Regulation of autophagy by nutrient signals. Autophagy responds to regulation by nutrient signals, which operate a signaling pathway involving mammalian (or mechanistic) target of rapamycin (mTOR). Autophagy is negatively regulated by the Class I phosphatidylinositol 3-kinase (PI3K)/Akt signaling pathway, which activates mTOR in response to insulin and other growth factors. Akt may also negatively regulate autophagy by phosphorylating Beclin 1. The adenosine 5′-monophosphate-activated protein kinase (AMPK) which is regulated by AMP levels, negatively regulates mTOR, and also phosphorylates ULK1, thereby acting as a positive regulator of autophagy in response to energy exhaustion. mTOR is a major component of the mTOR signaling complex (mTORC1), which regulates the ULK1 complex, consisting of the mammalian uncoordinated-51-like protein kinase ULK1, ATG13, ATG101, and FIP200. Under nutrient rich conditions, mTORC1 inhibits ULK1 kinase activity, thereby inhibiting the activation of autophagy. Autophagy is also regulated by the Beclin 1 interactive complex, consisting of Beclin 1, class III phosphatidylinositol-3-kinase (VPS34 or PI3KC3) and ATG14L. Stimulation of this complex generates phosphatidylinositol-3-phosphate (PI3P), which triggers autophagosomal membrane nucleation. Several interacting factors may participate in this regulation, including UVRAG and Bif-1, which substitute for ATG14L, Ambra1, the negative regulator Rubicon, and Bcl-2 family proteins.
Paper: Autophagy: A Critical Regulator of Cellular Metabolism and Homeostasis. Stefan W. Ryter, et al. Mol Cells. 2013 Jul 31;36(1):7-16. PMC3887921, F2
Pathway figure: Regulation of autophagy by nutrient signals
